MNXR193557: reaction in the MetaNetX namespace

Reaction: GDP-N-acetyl-alpha-D-perosamine (MNXM1100365) + alpha-L-Fuc-(1->4)-beta-D-Glc-(1->3)-alpha-D-GalNAc-PP-Und (MNXM1132633) = GDP (MNXM1103285) + alpha-D-Rha4NAc-(1->3)-alpha-L-Fuc-(1->4)-beta-D-Glc-(1->3)-alpha-D-GalNAc-PP-Und (MNXM1132634) + H(+) (MNXM1)
Mass and charge balanced.
EC numbers: 2.4.1

The same reaction in each source database:
- MetaCyc RXN-21949: GDP-N-acetyl-alpha-D-perosamine + alpha-L-Fuc-(1->4)-beta-D-Glc-(1->3)-alpha-D-GalNAc-PP-Und => GDP + alpha-D-Rha4NAc-(1->3)-alpha-L-Fuc-(1->4)-beta-D-Glc-(1->3)-alpha-D-GalNAc-PP-Und + H+
